Protein pathway activation map of the AKT/mTOR and MAPK pathways
Protein activation mapping of human sun-protected epidermis after an acute dose of erythemic solar simulated light. Janine G. Einspahr, et al. NPJ Precis Oncol. 2017;1:34. PMC5695572, F1

Protein pathway activation map of the AKT/mTOR and MAPK pathways. Cancer Landscape (CScape) Protein Pathway Activation Maps are shown in the center of the figure comparing the 5 min compared to baseline a on top and the 24 h comparison on the center bottom b. More significant positive differences are shown in increasing shades of red, whereas higher negative differences are shown in green. White balloons represent no significant change. Each balloon pin is placed over the protein measured. Magnified views of the Ras/Raf/MEK/ERK pathway (blue boxes, left top showing the 5 min time point, A1 and bottom right showing the 24 h time, B1) are shown to reveal pathway detail and the PI3K/AKT/mTOR pathway (red boxes, right top showing the 5 min time point, A2 and bottom left showing the 24 h time, B2). Images are modified from the “Pathways in Human Cancer” diagram courtesy of Cell Signaling, Inc
